Pathway figure: Targeting the CerS6-sphingolipid axis in graft-versus-host disease: mechanisms and therapeutic implications
Paper: Sphingolipid metabolism and hematologic disorders: current understanding and future directions. Zheshu Kuang, et al. Front Physiol. 2026 May 29;17(NA). PMC13259770, F7

Caption: Targeting the CerS6-sphingolipid axis in graft-versus-host disease: mechanisms and therapeutic implications. This schematic illustrates the central role of sphingolipid metabolism, specifically mediated by CerS6, in the immunopathogenesis of GVHD and its potential as a therapeutic target. The panel (A) (GVHD Pathogenesis & Immunometabolism) depicts donor T-cell activation and differentiation into pathogenic Th1/Th17 subsets within the alloreactive microenvironment, characterized by metabolic reprogramming toward glycolysis and glutaminolysis (Mhandire et al., 2021). The panel (B) (CerS6 Sphingolipid Axis) highlights how CerS6-generated ceramide platforms activate the N-RAS/ERK signaling pathway, enhancing TCR-mediated activation and PKCθ co-localization in CD4+ T cells, thereby promoting their migration to GVHD target organs (Brown and Byersdorfer, 2020; Sofi et al., 2022). Pharmacological inhibition of CerS6 with ST1072 selectively suppresses T-cell activation and trafficking while preserving graft-versus-leukemia (GVL) effects (Sofi et al., 2022). The panel (C) (Therapeutics & Biomarkers) summarizes additional therapeutic strategies, including the upregulation of phytosphingosine (PHS) by HUCMSCs to inhibit pro-inflammatory T-cell responses via NF-κB suppression (Hong et al., 2023), and the identification of sphingolipid metabolites (e. g., SMs and lactosylceramide platforms) as biomarkers correlating with clinical manifestations in ocular chronic GVHD (Ma et al., 2021). This schematic incorporates icons from multiple sources: “Cirrhotic_liver” by Jan-Clusmann (CC0 https://creativecommons.org/publicdomain/zero/1.0/); “Skin-second-degree-burn”, “mitochondrium-yellow”, and “small-intestine-crosssection” by Servier Medical Art (CC-BY 3.0 Unported https://creativecommons.org/licenses/by/3.0/); “B-cell_cluster” by El-Jayawant (CC-BY 4.0 Unported https://creativecommons.org/licenses/by/4.0/, adapted with modifications); and “Mast_cell_degranulation_1” by Sebastian-Reinig (CC-BY 4.0 Unported https://creativecommons.org/licenses/by/4.0/). All other icons were reproduced exactly without modification
